Curated chemical-gene interactions, Comparative Toxicogenomics Database
Organism: Homo sapiens

Interactions in context:
- the compound inhibits the reaction [SLC22A2 protein results in increased uptake of 4-(4-dimethylaminostyryl)-1-methylpyridinium] (PMID 21599003)

Compound: diphenidol (MeSH C004858)
